A KEGG ortholog group

[Functional classification]
- KEGG Orthology (KO) > Not Included in Pathway or Brite > Unclassified: signaling and cellular processes > Signaling proteins

Name of this ortholog: chemokine-like protein TAFA5
KEGG ortholog K25545
Symbol: TAFA5, FAM19A5

[Genes in model organisms]
- Homo sapiens (human): TAFA5
- Mus musculus (house mouse): Tafa5
- Rattus norvegicus (rat): Tafa5
- Danio rerio (zebrafish): tafa5a, tafa5l, tafa5b

[References]
- Wang Y et al. Novel Adipokine, FAM19A5, Inhibits Neointima Formation After Injury Through Sphingosine-1-Phosphate Receptor 2. Circulation 138:48-63 (2018) doi:10.1161/CIRCULATIONAHA.117.032398
- Tom Tang Y et al. TAFA: a novel secreted family with conserved cysteine residues and restricted expression in the brain. Genomics 83:727-34 (2004) doi:10.1016/j.ygeno.2003.10.006
